yqxM-sipW-tasA
Bacillus subtilis 168, DBTBS 4.1

Genes; Synonyms; Direction; Genome position; function, COG ID and conserved groups, where given
yqxM; yqhD; -; 2554486..2555247
sipW; yqhE; -; 2553930..2554502; COG0681U; x0624-BAC
tasA; yqhF; -; 2553081..2553866
Operon evidence: lacZ transcriptional fusions; Northern blotting (2.5 kb transcript); upstream and downstream genes are on the opposite strand
Reference: Yoshida K, et al. (2003), Stover AG & Driks A (1999)
Comments: internal promoters may exist.
Binding factor
Regulation; Location; Absolute position; Binding seq.(cis-element); Experimental evidence
SigA; Promoter; -42:+4; 2555304..2555349; GGTGTTTTTAAATCTATAAATCGTTGATTATACTCTATTTGTGAAG
Chu F, et al. (2006): PE
SinR; Negative; -80:-52; 2555359..2555387; TGAAAACATTCTTTTAAACGAACAAAATG
Chu F, et al. (2006): RG GS FT
SinR; Negative; -4:+27; 2555281..2555311; TTGTGAAGTTCTTTAAAGAGAACGATTGTCA
Chu F, et al. (2006): RG GS FT
Spo0A; Positive; ND; ND; ND
Stover AG & Driks A (1999): Western blot Stover AG & Driks A (1999): RG
Terminator sequence; Absolute position; Position from stop codon; Free energy [kcal/mol]
Downstream of
CAAAAGAGGAGTTAGTGCCTCTGCTCAGGCACTACTCCTCTTTTTGGGATTTTCT >>>>>>>>>>>>>>> <<<<<<<<<<<<<<
tasA
